Benzene Derivatives
Homo sapiens, Comparative Toxicogenomics Database, MeSH D001555

Benzene Derivatives results in increased expression of protein:
- CXCL8 (PMID 15356918)

Benzene Derivatives analog binds to protein:
- ESR1 (PMID 12818366)

Interactions in context:
- Benzene Derivatives analog inhibits the reaction [Estradiol binds to ESR1 protein] (PMID 12818366)
